Msra (MGI:MGI:106916)
Organism: Mus musculus
Type: Gene Ontology causal activity model

Annotated activities:
- Msra has peptide-methionine (S)-S-oxide reductase activity [PMID 11606777]
Other statements:
- Msra (located in cytoplasm) [PMID 20368336]
- Msra (located in mitochondrion) [PMID 18614015]
- Msra (located in mitochondrion) [PMID 20368336]